A KEGG ortholog group

Reactions catalysed:
* Hydrogenobyrinate a,c diamide + Cobalt ion + ATP + H2O <=> Cob(II)yrinate a,c diamide + Orthophosphate + ADP + H+ (R05227)

Pathways:
* Porphyrin metabolism (map00860)
* Metabolic pathways (map01100)
* Biosynthesis of cofactors (map01240)

Modules:
* Cobalamin biosynthesis, aerobic, uroporphyrinogen III => precorrin 2 => cobyrinate a,c-diamide (M00925)

Functional classification:
* Enzymes > 6. Ligases > 6.6  Forming nitrogen-metal bonds > 6.6.1  Forming coordination complexes > 6.6.1.2  cobaltochelatase

This ortholog is cobaltochelatase CobT.
KEGG ortholog K09883
Symbol: cobT
EC: 6.6.1.2

Cross-references:
* GO: 0051116

References:
* Lundqvist J et al. The AAA(+) motor complex of subunits CobS and CobT of cobaltochelatase visualized by single particle electron microscopy. J Struct Biol 167:227-34 (2009) doi:10.1016/j.jsb.2009.06.013
* Debussche L et al. Assay, purification, and characterization of cobaltochelatase, a unique complex enzyme catalyzing cobalt insertion in hydrogenobyrinic acid a,c-diamide during coenzyme B12 biosynthesis in Pseudomonas denitrificans. J Bacteriol 174:7445-51 (1992) PMID:1429466
